Pathway figure: 7-Hydroxyflavone Alleviates Myocardial Ischemia/Reperfusion Injury in Rats by Regulating Inflammation
Paper: 7-Hydroxyflavone Alleviates Myocardial Ischemia/Reperfusion Injury in Rats by Regulating Inflammation. Qunhui Zhang, et al. Molecules. 2022 Sep;27(17):5371. PMC9458087, F11
Possible Homo sapiens genes, matched automatically to the figure's text: MAPK14, IL18, IL6, TNF, NFKB1, RELA, SYT1, GORASP1, WNK1, CD40, ARHGEF7, ASCC1, H3P40, MAPK1, MAPK3, MAPK11, MAPK12, MAPK13, MAPK8, MAPK9, MAPK10, CRK, AIMP2, GRAP2, AHSA1, POLDIP2, SOD1, SOD2, SOD3

Caption: A schematic diagram summarizing the underlying mechanisms in this study. HF can protect the heart from myocardial ischemia/reperfusion injury. The potential mechanisms of this effect can be connected with the activation of the MAPK/NF-κB signaling pathway, reduction in the inflammatory cytokines (IL-1β, IL-6, and TNF-α) and apoptotic factor (caspase-3), and the enhancement of the antioxidant levels (SOD and MDA).
